Pathway figure: Pathway of oxalate synthesis and enzymatic defects in PH
Paper: Primary and secondary hyperoxaluria: Understanding the enigma. Bhavna Bhasin, et al. World J Nephrol. 2015 May 6;4(2):235-244. PMC4419133, Figure 1

Caption: Pathway of oxalate synthesis and enzymatic defects in PH. A: PH1, alanine glyoxalate aminotransferase; B: PH 2, glycolate reductase hydroxy pyruvate reductase; C: PH 3, 4-hydroxy 2-ketoglutarate aldolase; D: Lactate dehydrogenase.
